USHBP1 (Homo sapiens): relations recorded in Comparative Toxicogenomics Database

USHBP1 is affected by 5-azacytidine [PMID 20823114]; 8-Br-cAMP [PMID 22079614]; Aflatoxin B2 alpha [PMID 30157460]; Arsenic [PMID 31135185]; carbamazepine [PMID 25979313]; valproic acid [PMID 29154799].